Cd72
Organism: Mus musculus
Protein name: B-cell differentiation antigen CD72

Receptors in cell-cell communication lists:
- Cd5 (T-cell surface glycoprotein CD5): listed by ConnectomeDB2025, LIANA mouse consensus; inferred from the human pair; PMID 1711157, 8757302, 8806810
- Sema4d (Semaphorin-4D): listed by Baccin 2020, OmniPath ligrecextra; most lists have ligand and receptor the other way round; membrane ligand; curators' verdict: correct; PMID 11114375, 12882840
- Cd6 (T-cell differentiation antigen CD6): listed by ConnectomeDB2025; inferred from the human pair; PMID 39026665